Abscisate biosynthesis in Prunus armeniaca (Apricot) (Armeniaca vulgaris)

Class: Plant hormone biosynthesis

Member: Zeaxanthin epoxidase, chloroplastic, UniProt O81360, EC 1.14.15.21
  all-trans-zeaxanthin + 4 reduced [2Fe-2S]-[ferredoxin] + 2 O2 + 4 H(+) = all-trans-violaxanthin + 4 oxidized [2Fe-2S]-[ferredoxin] + 2 H2O [RHEA:32443]
  Cofactors: FAD
  Location: Plastid, chloroplast
